SBML model, repository dilawar/drawsbml: Glucose metabolism (part 1 of 3)

Organism: Homo sapiens
Annotated as: Reactome R-HSA-70326, GO:0006006

Glucose is the major form in which dietary sugars are made available to cells of the human body. Its breakdown is a major source of energy for all cells, and is essential for the brain and red blood cells. Glucose utilization begins with its uptake by cells and conversion to glucose 6-phosphate, which cannot traverse the cell membrane. Fates open to cytosolic glucose 6-phosphate include glycolysis to yield pyruvate, glycogen synthesis, and the pentose phosphate pathway. In some tissues, notably the liver and kidney, glucose 6-phosphate can be synthesized from pyruvate by the pathway of gluconeogenesis.

Compartments: mitochondrial matrix GO:0005759; cytosol GO:0005829; endoplasmic reticulum membrane GO:0005789; mitochondrial inner membrane GO:0005743; endoplasmic reticulum lumen GO:0005788; nucleoplasm GO:0005654; nuclear envelope GO:0005635; extracellular region GO:0005576

Species
- NAD+ [mitochondrial matrix] [mitochondrial matrix]: symbol species_113526; CHEBI:57540; Reactome R-ALL-113526. Derived from a Reactome SimpleEntity. This is a small compound
- Ac-CoA [cytosol] [cytosol]: symbol species_76183; CHEBI:15351; Reactome R-ALL-76183. Derived from a Reactome SimpleEntity. This is a small compound
- G6PC3 [endoplasmic reticulum membrane] [endoplasmic reticulum membrane]: symbol species_981605; UniProt Q9BUM1 G6PC3; Reactome R-HSA-981605; Reactome R-MMU-981605; Reactome R-RNO-981605; Reactome R-CFA-981605; Reactome R-BTA-981605; Reactome R-SSC-981605; Reactome R-DRE-981605. Derived from a Reactome EntityWithAccessionedSequence. This is a protein
- 2,3BPG [cytosol] [cytosol]: symbol species_6798337; CHEBI:19324; Reactome R-ALL-6798337. Derived from a Reactome SimpleEntity. This is a small compound
- MAL [cytosol] [cytosol]: symbol species_198498; CHEBI:30797; Reactome R-ALL-198498. Derived from a Reactome SimpleEntity. This is a small compound
- GA3P [cytosol] [cytosol]: symbol species_29578; CHEBI:59776; Reactome R-ALL-29578. Derived from a Reactome SimpleEntity. This is a small compound
- GOT2 dimer [mitochondrial matrix] [mitochondrial matrix]: symbol species_70594; Reactome R-HSA-70594; UniProt P00505 GOT2; Reactome R-MMU-70594; Reactome R-RNO-9012715; Reactome R-CFA-70594; Reactome R-BTA-70594; Reactome R-DRE-70594; Reactome R-XTR-70594. Derived from a Reactome Complex. Here is Reactomes nested structure for this complex: (2xP00505). Reactome uses a nested structure for complexes, which cannot be fully represented in SBML Level 3 Version 1 core
- CO2 [cytosol] [cytosol]: symbol species_113528; CHEBI:16526; Reactome R-ALL-113528. Derived from a Reactome SimpleEntity. This is a small compound
- NADH [mitochondrial matrix] [mitochondrial matrix]: symbol species_29362; CHEBI:57945; Reactome R-ALL-29362. Derived from a Reactome SimpleEntity. This is a small compound
- PGM2L1:Mg2+ [cytosol] [cytosol]: symbol species_8955670; Reactome R-HSA-8955670; CHEBI:18420; UniProt Q6PCE3 PGM2L1; Reactome R-MMU-8955670; Reactome R-RNO-8955670; Reactome R-CFA-8955670; Reactome R-BTA-8955670; Reactome R-SSC-8955670. Derived from a Reactome Complex. Here is Reactomes nested structure for this complex: (18420, Q6PCE3). Reactome uses a nested structure for complexes, which cannot be fully represented in SBML Level 3 Version 1 core
- CIT [mitochondrial matrix] [mitochondrial matrix]: symbol species_29654; CHEBI:30769; Reactome R-ALL-29654. Derived from a Reactome SimpleEntity. This is a small compound
- SLC25A12,13 [mitochondrial inner membrane] [mitochondrial inner membrane]: symbol species_372469; Reactome R-HSA-372469; UniProt Q9UJS0 SLC25A13; UniProt O75746 SLC25A12; Reactome R-MMU-372469; Reactome R-RNO-372470; Reactome R-CFA-372469; Reactome R-BTA-372469; Reactome R-SSC-372469. Derived from a Reactome DefinedSet. This is a list of alternative entities, any of which can perform the given function
- aldolase tetramer [cytosol] [cytosol]: symbol species_179508; Reactome R-HSA-179508; UniProt P05062 ALDOB; UniProt P09972 ALDOC; UniProt P04075 ALDOA; Reactome R-MMU-179508; Reactome R-RNO-179508; Reactome R-CFA-179508; Reactome R-BTA-179508. Derived from a Reactome DefinedSet. This is a list of alternative entities, any of which can perform the given function
- Glc [endoplasmic reticulum lumen] [endoplasmic reticulum lumen]: symbol species_113780; CHEBI:17925; Reactome R-ALL-113780. Derived from a Reactome SimpleEntity. This is a small compound
- PEP [mitochondrial matrix] [mitochondrial matrix]: symbol species_372364; CHEBI:58702; Reactome R-ALL-372364. Derived from a Reactome SimpleEntity. This is a small compound
- G6P [cytosol] [cytosol]: symbol species_30537; CHEBI:58225; Reactome R-ALL-30537. Derived from a Reactome SimpleEntity. This is a small compound
- L-Glu [cytosol] [cytosol]: symbol species_29404; CHEBI:29985; Reactome R-ALL-29404. Derived from a Reactome SimpleEntity. This is a small compound
- GAPDH tetramers [cytosol] [cytosol]: symbol species_372871; Reactome R-HSA-372871; UniProt P04406 GAPDH; UniProt O14556 GAPDHS; Reactome R-MMU-372871; Reactome R-RNO-372871; Reactome R-CFA-372871; Reactome R-BTA-372871; Reactome R-SSC-372871. Derived from a Reactome DefinedSet. This is a list of alternative entities, any of which can perform the given function
- ADP [cytosol] [cytosol]: symbol species_29370; CHEBI:456216; Reactome R-ALL-29370. Derived from a Reactome SimpleEntity. This is a small compound
- GPI dimer [cytosol] [cytosol]: symbol species_70469; Reactome R-HSA-70469; UniProt P06744 GPI; Reactome R-MMU-70469; Reactome R-RNO-70469; Reactome R-CFA-70469; Reactome R-DRE-70469; Reactome R-GGA-70469; Reactome R-DME-70469. Derived from a Reactome Complex. Here is Reactomes nested structure for this complex: (2xP06744). Reactome uses a nested structure for complexes, which cannot be fully represented in SBML Level 3 Version 1 core
- Pi [cytosol] [cytosol]: symbol species_29372; CHEBI:43474; Reactome R-ALL-29372. Derived from a Reactome SimpleEntity. This is a small compound
- ATP [cytosol] [cytosol]: symbol species_113592; CHEBI:30616; Reactome R-ALL-113592. Derived from a Reactome SimpleEntity. This is a small compound
- G6P [endoplasmic reticulum lumen] [endoplasmic reticulum lumen]: symbol species_113782; CHEBI:58225; Reactome R-ALL-113782. Derived from a Reactome SimpleEntity. This is a small compound
- PFKFB1 dimer [cytosol] [cytosol]: symbol species_71786; Reactome R-HSA-71786; UniProt P16118 PFKFB1; Reactome R-MMU-71786; Reactome R-RNO-71786; Reactome R-CFA-71786; Reactome R-SSC-71786; Reactome R-DRE-71786; Reactome R-GGA-71786. Derived from a Reactome Complex. Here is Reactomes nested structure for this complex: (2xP16118). Reactome uses a nested structure for complexes, which cannot be fully represented in SBML Level 3 Version 1 core
- phosphoPFKFB1 dimer [cytosol] [cytosol]: symbol species_163745; Reactome R-HSA-163745; UniProt P16118 PFKFB1; Reactome R-MMU-163745; Reactome R-RNO-163745; Reactome R-CFA-163745; Reactome R-SSC-163745; Reactome R-DRE-163745; Reactome R-GGA-163745. Derived from a Reactome Complex. Here is Reactomes nested structure for this complex: (2xP16118). Reactome uses a nested structure for complexes, which cannot be fully represented in SBML Level 3 Version 1 core
- PXLP-K259-GOT1 dimer [cytosol] [cytosol]: symbol species_70579; Reactome R-HSA-70579; UniProt P17174 GOT1; Reactome R-MMU-70579; Reactome R-RNO-70579; Reactome R-CFA-70579; Reactome R-BTA-70579; Reactome R-SSC-70579; Reactome R-DRE-70579. Derived from a Reactome Complex. Here is Reactomes nested structure for this complex: (2xP17174). Reactome uses a nested structure for complexes, which cannot be fully represented in SBML Level 3 Version 1 core
- GCKR [nucleoplasm] [nucleoplasm]: symbol species_170805; UniProt Q14397 GCKR; Reactome R-HSA-170805; Reactome R-MMU-170805; Reactome R-RNO-170805. Derived from a Reactome EntityWithAccessionedSequence. This is a protein
- ADPGK:Mg2+ [endoplasmic reticulum membrane] [endoplasmic reticulum membrane]: symbol species_5696043; Reactome R-HSA-5696043; CHEBI:18420; UniProt Q9BRR6 ADPGK; Reactome R-MMU-5696043; Reactome R-RNO-5696043; Reactome R-CFA-5696043; Reactome R-BTA-5696043; Reactome R-SSC-5696043. Derived from a Reactome Complex. Here is Reactomes nested structure for this complex: (18420, Q9BRR6). Reactome uses a nested structure for complexes, which cannot be fully represented in SBML Level 3 Version 1 core
- H2O [endoplasmic reticulum lumen] [endoplasmic reticulum lumen]: symbol species_113519; CHEBI:15377; Reactome R-ALL-113519. Derived from a Reactome SimpleEntity. This is a small compound
- Glc [cytosol] [cytosol]: symbol species_70113; CHEBI:17925; Reactome R-ALL-70113. Derived from a Reactome SimpleEntity. This is a small compound
- malate dehydrogenase 1 dimer [cytosol] [cytosol]: symbol species_198437; Reactome R-HSA-198437; UniProt P40925 MDH1; Reactome R-MMU-198437; Reactome R-RNO-198437; Reactome R-CFA-198437; Reactome R-DRE-198437; Reactome R-XTR-198437; Reactome R-GGA-198437. Derived from a Reactome Complex. Here is Reactomes nested structure for this complex: (2xP40925). Reactome uses a nested structure for complexes, which cannot be fully represented in SBML Level 3 Version 1 core
- SLC25A1 [mitochondrial inner membrane] [mitochondrial inner membrane]: symbol species_372445; UniProt P53007 SLC25A1; Reactome R-HSA-372445; Reactome R-MMU-372445; Reactome R-RNO-372445; Reactome R-CFA-372445; Reactome R-SSC-372445; Reactome R-DRE-372445; Reactome R-XTR-372445. Derived from a Reactome EntityWithAccessionedSequence. This is a protein
- Fru 1-P [cytosol] [cytosol]: symbol species_31221; CHEBI:18105; Reactome R-ALL-31221. Derived from a Reactome SimpleEntity. This is a small compound
- pyruvate kinase tetramer [cytosol] [cytosol]: symbol species_450668; Reactome R-HSA-450668; UniProt P30613 PKLR; CHEBI:18420; UniProt P14618 PKM; CHEBI:29103; Reactome R-MMU-450668; Reactome R-RNO-450668; Reactome R-BTA-450668. Derived from a Reactome DefinedSet. This is a list of alternative entities, any of which can perform the given function
- OA [cytosol] [cytosol]: symbol species_76213; CHEBI:30744; Reactome R-ALL-76213. Derived from a Reactome SimpleEntity. This is a small compound
- OAA [mitochondrial matrix] [mitochondrial matrix]: symbol species_113587; CHEBI:30744; Reactome R-ALL-113587. Derived from a Reactome SimpleEntity. This is a small compound
- NH4+ [cytosol] [cytosol]: symbol species_31633; CHEBI:28938; Reactome R-ALL-31633. Derived from a Reactome SimpleEntity. This is a small compound
- PGAM dimers [cytosol] [cytosol]: symbol species_179494; Reactome R-HSA-179494; UniProt P15259 PGAM2; UniProt P18669 PGAM1; Reactome R-MMU-179494; Reactome R-RNO-179494; Reactome R-CFA-70488; Reactome R-BTA-71443; Reactome R-SSC-179494. Derived from a Reactome DefinedSet. This is a list of alternative entities, any of which can perform the given function
- H+ [mitochondrial matrix] [mitochondrial matrix]: symbol species_113529; CHEBI:15378; Reactome R-ALL-113529. Derived from a Reactome SimpleEntity. This is a small compound
- PFK tetramer [cytosol] [cytosol]: symbol species_179517; Reactome R-HSA-179517; UniProt Q01813 PFKP; UniProt P17858 PFKL; UniProt P08237 PFKM; Reactome R-MMU-179517; Reactome R-RNO-179517; Reactome R-CFA-179517; Reactome R-BTA-70465. Derived from a Reactome DefinedSet. This is a list of alternative entities, any of which can perform the given function
- Nuclear Pore Complex (NPC) [nuclear envelope] [nuclear envelope]: symbol species_157689; Reactome R-HSA-157689; UniProt Q8NFH3 NUP43; UniProt P78406 RAE1; UniProt P57740 NUP107; UniProt P35658 NUP214; UniProt P52948 NUP98; UniProt Q8WUM0 NUP133; UniProt P55735 SEC13. Derived from a Reactome Complex. Here is Reactomes nested structure for this complex: (32xQ8NFH3, 48xP78406, 32xP57740, 8xP35658, 8xP52948, 32xQ8WUM0, 32xP55735, 32xQ8NFH5, 32xQ9BTX1, 32xP52948, 32xO75694, 8xQ9NRG9, 32xQ9UKX7, 16xP12270, 16xQ96HA1, 32xQ92621, 32xQ8NFH4, 32xQ9BVL2, 32xQ8N1F7, 32xQ99567, 8xP49792, 8xP52948, 16xQ96EE3, 16xO15504, 32xQ9BW27, 8xP49790, 16xA8CG34, 32xQ7Z3B4, 32xQ9BVL2, 32xP37198, 16xQ5SRE5, 32xQ12769, 32xQ96EE3, 16xQ8TEM1). Reactome uses a nested structure for complexes, which cannot be fully represented in SBML Level 3 Version 1 core
- PGK complexes [cytosol] [cytosol]: symbol species_6807624; Reactome R-HSA-6807624; CHEBI:18420; UniProt P07205 PGK2; UniProt P00558 PGK1; Reactome R-MMU-6807624; Reactome R-RNO-6807624; Reactome R-CFA-6807624; Reactome R-SSC-70484. Derived from a Reactome CandidateSet. A list of entities, one or more of which might perform the given function
- NADH [cytosol] [cytosol]: symbol species_73473; CHEBI:57945; Reactome R-ALL-73473. Derived from a Reactome SimpleEntity. This is a small compound
- GTP [cytosol] [cytosol]: symbol species_29438; CHEBI:15996; Reactome R-ALL-29438. Derived from a Reactome SimpleEntity. This is a small compound
- ATP [mitochondrial matrix] [mitochondrial matrix]: symbol species_113593; CHEBI:30616; Reactome R-ALL-113593. Derived from a Reactome SimpleEntity. This is a small compound
- G1,6BP [cytosol] [cytosol]: symbol species_8955759; CHEBI:18148; Reactome R-ALL-8955759. Derived from a Reactome SimpleEntity. This is a small compound
- NAD+ [cytosol] [cytosol]: symbol species_29360; CHEBI:57540; Reactome R-ALL-29360. Derived from a Reactome SimpleEntity. This is a small compound
- GlcN6P [cytosol] [cytosol]: symbol species_449701; CHEBI:15873; Reactome R-ALL-449701. Derived from a Reactome SimpleEntity. This is a small compound
- ATP [nucleoplasm] [nucleoplasm]: symbol species_29358; CHEBI:30616; Reactome R-ALL-29358. Derived from a Reactome SimpleEntity. This is a small compound
- H+ [cytosol] [cytosol]: symbol species_70106; CHEBI:15378; Reactome R-ALL-70106. Derived from a Reactome SimpleEntity. This is a small compound
- CO2 [mitochondrial matrix] [mitochondrial matrix]: symbol species_29376; CHEBI:16526; Reactome R-ALL-29376. Derived from a Reactome SimpleEntity. This is a small compound
- PCK2 [mitochondrial matrix] [mitochondrial matrix]: symbol species_372815; UniProt Q16822 PCK2; Reactome R-HSA-372815; Reactome R-MMU-372815; Reactome R-RNO-372815; Reactome R-CFA-372815; Reactome R-BTA-372815; Reactome R-SSC-372815; Reactome R-DRE-372815. Derived from a Reactome EntityWithAccessionedSequence. This is a protein
- cAMP [cytosol] [cytosol]: symbol species_30389; CHEBI:17489; Reactome R-ALL-30389. Derived from a Reactome SimpleEntity. This is a small compound
- Ac-CoA [mitochondrial matrix] [mitochondrial matrix]: symbol species_113559; CHEBI:15351; Reactome R-ALL-113559. Derived from a Reactome SimpleEntity. This is a small compound
- DHAP [cytosol] [cytosol]: symbol species_75970; CHEBI:57642; Reactome R-ALL-75970. Derived from a Reactome SimpleEntity. This is a small compound
- 2OG [mitochondrial matrix] [mitochondrial matrix]: symbol species_113594; CHEBI:16810; Reactome R-ALL-113594. Derived from a Reactome SimpleEntity. This is a small compound
- pyruvate carboxylase holoenzyme [mitochondrial matrix] [mitochondrial matrix]: symbol species_70499; Reactome R-HSA-70499; CHEBI:29035; CHEBI:15956; UniProt P11498 PC; Reactome R-MMU-70499; Reactome R-RNO-70499; Reactome R-CFA-70499; Reactome R-SSC-70499. Derived from a Reactome Complex. Here is Reactomes nested structure for this complex: (29035, 4x15956, 4xP11498). Reactome uses a nested structure for complexes, which cannot be fully represented in SBML Level 3 Version 1 core
- GNPDA1,2 hexamers [cytosol] [cytosol]: symbol species_6799602; Reactome R-HSA-6799602; UniProt P46926 GNPDA1; UniProt Q8TDQ7 GNPDA2; Reactome R-MMU-6799602; Reactome R-RNO-6799602; Reactome R-CFA-6799602; Reactome R-BTA-6799598; Reactome R-SSC-6799602. Derived from a Reactome DefinedSet. This is a list of alternative entities, any of which can perform the given function
- MAL [mitochondrial matrix] [mitochondrial matrix]: symbol species_113544; CHEBI:30797; Reactome R-ALL-113544. Derived from a Reactome SimpleEntity. This is a small compound
- 2OG [cytosol] [cytosol]: symbol species_29406; CHEBI:16810; Reactome R-ALL-29406. Derived from a Reactome SimpleEntity. This is a small compound
- glucokinase and hexokinases [cytosol] [cytosol]: symbol species_450097; Reactome R-HSA-450097; UniProt P52790 HK3; UniProt P52789 HK2; UniProt P35557 GCK; UniProt P19367 HK1; Reactome R-MMU-450097; Reactome R-RNO-450097; Reactome R-CFA-450097. Derived from a Reactome DefinedSet. This is a list of alternative entities, any of which can perform the given function
- Fru(6)P [cytosol] [cytosol]: symbol species_29512; CHEBI:57634; Reactome R-ALL-29512. Derived from a Reactome SimpleEntity. This is a small compound
- SLC25A11 homodimer [mitochondrial inner membrane] [mitochondrial inner membrane]: symbol species_376856; Reactome R-HSA-376856; UniProt Q02978 SLC25A11; Reactome R-MMU-376856; Reactome R-RNO-376856; Reactome R-CFA-376856; Reactome R-BTA-376856; Reactome R-SSC-376856; Reactome R-DRE-376856. Derived from a Reactome Complex. Here is Reactomes nested structure for this complex: (2xQ02978). Reactome uses a nested structure for complexes, which cannot be fully represented in SBML Level 3 Version 1 core
- BPGM dimer [cytosol] [cytosol]: symbol species_6798333; Reactome R-HSA-6798333; UniProt P07738 BPGM; Reactome R-MMU-6798333; Reactome R-RNO-6798333; Reactome R-CFA-6798333; Reactome R-BTA-6798333; Reactome R-SSC-6798333; Reactome R-DRE-6798333. Derived from a Reactome Complex. Here is Reactomes nested structure for this complex: (2xP07738). Reactome uses a nested structure for complexes, which cannot be fully represented in SBML Level 3 Version 1 core
- SLC37A1,2 [endoplasmic reticulum membrane] [endoplasmic reticulum membrane]: symbol species_3257118; Reactome R-HSA-3257118; UniProt Q8TED4 SLC37A2; UniProt P57057 SLC37A1; Reactome R-MMU-3257118; Reactome R-RNO-3257118; Reactome R-CFA-3257118; Reactome R-BTA-3257124; Reactome R-SSC-3257118. Derived from a Reactome DefinedSet. This is a list of alternative entities, any of which can perform the given function
- L-Glu [mitochondrial matrix] [mitochondrial matrix]: symbol species_113552; CHEBI:29985; Reactome R-ALL-113552. Derived from a Reactome SimpleEntity. This is a small compound
- enolase dimer [cytosol] [cytosol]: symbol species_179497; Reactome R-HSA-179497; UniProt P09104 ENO2; CHEBI:18420; UniProt P13929 ENO3; UniProt P06733 ENO1; Reactome R-MMU-179497; Reactome R-RNO-179497; Reactome R-CFA-179497. Derived from a Reactome DefinedSet. This is a list of alternative entities, any of which can perform the given function
- FBP tetramer [cytosol] [cytosol]: symbol species_372874; Reactome R-HSA-372874; CHEBI:18420; UniProt P09467 FBP1; UniProt O00757 FBP2; Reactome R-MMU-372874; Reactome R-RNO-372874; Reactome R-CFA-372874; Reactome R-BTA-70477. Derived from a Reactome DefinedSet. This is a list of alternative entities, any of which can perform the given function
- MDH2 dimer [mitochondrial matrix] [mitochondrial matrix]: symbol species_198511; Reactome R-HSA-198511; UniProt P40926 MDH2; Reactome R-MMU-198511; Reactome R-RNO-198511; Reactome R-CFA-198511; Reactome R-DRE-198511; Reactome R-XTR-198511; Reactome R-GGA-198511. Derived from a Reactome Complex. Here is Reactomes nested structure for this complex: (2xP40926). Reactome uses a nested structure for complexes, which cannot be fully represented in SBML Level 3 Version 1 core
- H2O [cytosol] [cytosol]: symbol species_29356; CHEBI:15377; Reactome R-ALL-29356. Derived from a Reactome SimpleEntity. This is a small compound
- PEP [cytosol] [cytosol]: symbol species_29492; CHEBI:58702; Reactome R-ALL-29492. Derived from a Reactome SimpleEntity. This is a small compound
- GCKR [cytosol] [cytosol]: symbol species_170818; UniProt Q14397 GCKR; Reactome R-HSA-170818; Reactome R-MMU-170818; Reactome R-RNO-170818. Derived from a Reactome EntityWithAccessionedSequence. This is a protein
- GTP [mitochondrial matrix] [mitochondrial matrix]: symbol species_113573; CHEBI:15996; Reactome R-ALL-113573. Derived from a Reactome SimpleEntity. This is a small compound
- Glycerol [cytosol] [cytosol]: symbol species_76116; CHEBI:17754; Reactome R-ALL-76116. Derived from a Reactome SimpleEntity. This is a small compound
- SLC37A4 [endoplasmic reticulum membrane] [endoplasmic reticulum membrane]: symbol species_3006348; UniProt O43826 SLC37A4; Reactome R-HSA-3006348; Reactome R-MMU-3006348; Reactome R-RNO-3006348; Reactome R-CFA-3006348; Reactome R-BTA-3006348; Reactome R-SSC-3006348; Reactome R-DRE-3006348. Derived from a Reactome EntityWithAccessionedSequence. This is a protein
- Pi [mitochondrial matrix] [mitochondrial matrix]: symbol species_113548; CHEBI:43474; Reactome R-ALL-113548. Derived from a Reactome SimpleEntity. This is a small compound
- PFKFB dimers [cytosol] [cytosol]: symbol species_372870; Reactome R-HSA-372870; UniProt Q16877 PFKFB4; UniProt O60825 PFKFB2; UniProt Q16875 PFKFB3; UniProt P16118 PFKFB1; Reactome R-MMU-372870; Reactome R-RNO-372870; Reactome R-CFA-372870. Derived from a Reactome DefinedSet. This is a list of alternative entities, any of which can perform the given function
- Glc [extracellular region] [extracellular region]: symbol species_70115; CHEBI:17925; Reactome R-ALL-70115. Derived from a Reactome SimpleEntity. This is a small compound
- L-Asp [mitochondrial matrix] [mitochondrial matrix]: symbol species_113553; CHEBI:29991; Reactome R-ALL-113553. Derived from a Reactome SimpleEntity. This is a small compound
- L-Asp [cytosol] [cytosol]: symbol species_29448; CHEBI:29991; Reactome R-ALL-29448. Derived from a Reactome SimpleEntity. This is a small compound
- GCK [nucleoplasm] [nucleoplasm]: symbol species_450102; UniProt P35557 GCK; Reactome R-HSA-450102; Reactome R-MMU-450102; Reactome R-RNO-450102; Reactome R-DRE-450102; Reactome R-GGA-450102; Reactome R-DME-450102; Reactome R-DME-450102-2. Derived from a Reactome EntityWithAccessionedSequence. This is a protein